L-arginine biosynthesis in Kineococcus radiotolerans (strain ATCC BAA-149 / DSM 14245 / SRS30216)

Class: Amino-acid biosynthesis

Sub-pathway: N(2)-acetyl-L-ornithine from L-glutamate
Step 2 of 4: Acetylglutamate kinase, gene argB (Krad_3159), UniProt A6WCT4, EC 2.7.2.8
  N-acetyl-L-glutamate + ATP = N-acetyl-L-glutamyl 5-phosphate + ADP [RHEA:14629]
  Location: Cytoplasm
  Function: Catalyzes the ATP-dependent phosphorylation of N-acetyl-L-glutamate.
  Evidence for the pathway: by sequence model

Sub-pathway: carbamoyl phosphate from bicarbonate
Step 1 of 1: Carbamoyl phosphate synthase large chain, gene carB (Krad_3001), UniProt A6WCC6, EC 6.3.4.16, 6.3.5.5
  hydrogencarbonate + L-glutamine + 2 ATP + H2O = carbamoyl phosphate + L-glutamate + 2 ADP + phosphate + 2 H(+) [RHEA:18633]
  hydrogencarbonate + NH4(+) + 2 ATP = carbamoyl phosphate + 2 ADP + phosphate + 2 H(+) [RHEA:18029]
  Cofactors: Mg(2+), Mn(2+)
  Evidence for the pathway: by sequence model

Sub-pathway: L-arginine from L-ornithine and carbamoyl phosphate
Step 2 of 3: Argininosuccinate synthase, gene argG (Krad_0765), UniProt A6W614, EC 6.3.4.5
  L-citrulline + L-aspartate + ATP = 2-(N(omega)-L-arginino)succinate + AMP + diphosphate + H(+) [RHEA:10932]
  Location: Cytoplasm
  Evidence for the pathway: by sequence model
Step 3 of 3: Argininosuccinate lyase, gene argH (Krad_3155), UniProt A6WCT0, EC 4.3.2.1
  2-(N(omega)-L-arginino)succinate = fumarate + L-arginine [RHEA:24020]
  Location: Cytoplasm
  Evidence for the pathway: by sequence model
